Ganglioside GT1b alpha(NeuGc)(d18:1(4E))

SwissLipids class SLM:000758605.
Synonyms: beta-D-galactosyl-(1->3)-[N-acetyl-alpha-neuraminosyl-(2->6)]-N-acetyl-beta-galactosaminyl-(1->4)-[alpha-N-glycoloylneuraminosyl-(2->8)-N-acetyl-alpha-neuraminosyl-(2->3)]-beta-D-galactosyl-(1->4)-beta-D-glucosyl-(1<->1')-ceramide(d18:1(4E))(3-)
Parent class: beta-D-galactosyl-(1->3)-[N-acetyl-alpha-neuraminosyl-(2->6)]-N-acetyl-beta-galactosaminyl-(1->4)-[alpha-N-glycoloylneuraminosyl-(2->8)-N-acetyl-alpha-neuraminosyl-(2->3)]-beta-D-galactosyl-(1->4)-beta-D-glucosyl-(11')-ceramide(3-)
Formula: C78H127N5O48R
SMILES: [C@@]1(O[C@H]2[C@H]([C@H](O[C@H]([C@@H]2O)O[C@@H]3[C@H](O[C@@H](OC[C@@H]([C@@H](/C=C/CCCCCCCCCCCCC)O)NC(=O)*)[C@@H]([C@H]3O)O)CO)CO)O[C@H]4[C@@H]([C@H]([C@@H](O)[C@H](O4)CO[C@]5(O[C@]([C@@H]([C@H](C5)O)NC(C)=O)([C@@H]([C@@H](CO)O)O)[H])C([O-])=O)O[C@@H]6O[C@@H]([C@@H]([C@@H]([C@H]6O)O)O)CO)NC(C)=O)(O[C@]([C@H](NC(=O)C)[C@H](C1)O)([C@@H]([C@H](O[C@]7(O[C@]([C@@H]([C@H](C7)O)NC(CO)=O)([C@@H]([C@@H](CO)O)O)[H])C([O-])=O)CO)O)[H])C([O-])=O
ChEBI: CHEBI:142064
Lipid structures in the class: 85